Organism: Homo sapiens
Source: PhosphoSitePlus regulatory sites

Modified sites with a known effect (2):
- Y392 phosphorylation: NLTSSHAyDNFLEHS | function: molecular association, regulation; intracellular localization | process: endocytosis, altered | protein binding: GRB2 (induced); EGFR (induced) | note: regulates EGF-stimulated endocytosis of EGFR | PMID 19798056
- Y460 phosphorylation: AVTTEAIyEEIDAHQ | function: molecular association, regulation; intracellular localization | process: endocytosis, altered | protein binding: GRB2 (induced); EGFR (induced) | note: regulates EGF-stimulated endocytosis of EGFR | PMID 19798056

Protein: TOM1L1 (target of myb1 like 1 membrane trafficking protein)
Protein type: Adaptor/scaffold
UniProt: O75674
